XCR1 (chemokine (C motif) receptor 1)
Signalling relations curated in SPIKE. Organism: Homo sapiens.

- Member of: Rhodopsin-gamma (family)